Htr4 (MGI:MGI:109246)
Organism: Mus musculus
Type: Gene Ontology causal activity model

Annotated activities:
- Htr4 has G protein-coupled serotonin receptor activity [GO_REF:0000008]
Other statements:
- Htr4 (located in membrane) [GO_REF:0000008]